ybjG, undecaprenyl pyrophosphate phosphatase (Escherichia coli K-12)
============================================================

Lipid-related gene in the LIPID MAPS Proteome Database (LMP007701). Gene ID 945450. UniProt P75806.

Synonyms: ECK0831; JW5112; bcrC
Summary: The ybjG gene is not essential, but UppP activity is essential to synthesize undecaprenyl phosphate, a C55 lipid carrier for cell wall synthesis, so a ybjG pgpB bacA triple mutant is lethal; overexpression, but not wildtype levels, of the LpxT(YeiU) UppP activity rescues the triple mutant (El Ghachi, 2005). [More information is available at EcoGene: EG13676]. YbjG is similar to a bacitracin resistance protein BcrC of Bacillus licheniformis. [More information is available at EcoCyc: G6439].
KEGG pathways: Peptidoglycan biosynthesis
GO function: undecaprenyl-diphosphatase activity (IDA)
GO process: cell wall organization (IEA); peptidoglycan biosynthetic process (IEA); regulation of cell shape (IEA); response to antibiotic (IMP)
GO component: integral component of membrane (IEA); plasma membrane (IDA)
Domains: Phosphatidic acid phosphatase type 2/haloperoxidase